MNXR172808: reaction in the MetaNetX namespace

Reaction: 1-Stearoyl-2-arachidonoyl-sn-glycerol + H2O = 2-(5Z,8Z,11Z,14Z-eicosatetraenoyl)-glycerol + octadecanoate
Not balanced or not checked.
EC numbers: 3.1.1

The same reaction in each source database:
- SABIO-RK 15022: H2O + 1-Stearoyl-2-arachidonoyl-sn-glycerol = Stearate + 2-Arachidonoylglycerol
